EBV LMP1 signaling
Rattus norvegicus pathway, WikiPathways WP1278
This pathway was inferred from Homo sapiens pathway WP262(r29609)] with a 86% conversion rate.
Classified as: Epstein-Barr virus infection pathway

Latent membrane protein 1 (LMP1) of the Ebstein-Barr Virus (EBV) elicits its oncogenic effects through the activation of several downstream pathways such as Pi3K/akt, IRF4, and NFkB pathways.

Interactions (the order is not curated; it follows the arrows of the diagram):
1. Pdlim7 is linked to NP_001101224.1 (Traf6)
2. TES1 is linked to (TRAF1, NP_001101771.1 (Map3k14))
3. (TRAF1, NP_001101771.1 (Map3k14)) -> P (Chuk)
4. P (Chuk) -> P (Rela, Nfkb2)
5. P (Rela, Nfkb2) -> (Nfkb2, Rela)
6. (Nfkb2, Rela) -> (Rela, Nfkb1)
7. (Rela, Nfkb1) -> Tnf:IL8:Ifnb1:Ccl5:Ccl20 complex
8. (Tradd, Irak1_predicted) is linked to TES2
9. (Tradd, Irak1_predicted) is linked to P; P (NP_001100528.1:NP_001101224.1 (Traf6):2xNP_001101390.1 (Map3k7) complex)
10. P; P (NP_001100528.1:NP_001101224.1 (Traf6):2xNP_001101390.1 (Map3k7) complex) -> P (Ikbkb:NP_001101058.1 (Chuk):Ikbkg:Hsp90aa1 complex)
11. P; P (NP_001100528.1:NP_001101224.1 (Traf6):2xNP_001101390.1 (Map3k7) complex) -> Mapk8
12. P; P (NP_001100528.1:NP_001101224.1 (Traf6):2xNP_001101390.1 (Map3k7) complex) -> Mapk1
13. P (Ikbkb:NP_001101058.1 (Chuk):Ikbkg:Hsp90aa1 complex) -> S32-P; S36-P (Nfkb1:Rela:I-Kappa-B complex)
14. S32-P; S36-P (Nfkb1:Rela:I-Kappa-B complex) -> U; U; S36-P; S32-P; U (I-Kappa-B:Nfkb1:Rela complex)
15. S32-P; S36-P (Nfkb1:Rela:I-Kappa-B complex) -> (Rela, Nfkb1)
16. U; U; S36-P; S32-P; U (I-Kappa-B:Nfkb1:Rela complex) -> degradation
17. (Rela, Nfkb1) -> (Rela, Nfkb1)
18. Mapk8 -> (Rela, Nfkb1)
19. SFC complex -> U; U; S36-P; S32-P; U (I-Kappa-B:Nfkb1:Rela complex)

Genes and proteins (21): NP_001100528.1, Nfkb2, Mapk8, Tnf, Rela, Pdlim7, Tradd, Ifnb1, Ikbkb, Traf6, Chuk, Map3k7, Nfkb1, Irak1_predicted, Traf1, Ccl5, Map3k14, Ikbkg, Ccl20, Mapk1, Hsp90aa1

Literature for components:
- Ccl20: PMID 18052967, 18089854
References:
- Uemura N et al. (2006) TAK1 is a component of the Epstein-Barr virus LMP1 complex and is essential for activation of JNK but not of NF-kappaB. J Biol Chem. PMID 16446357
- Lee JS et al. (2008) Expression and regulation of the CC-chemokine ligand 20 during human tuberculosis. Scand J Immunol. PMID 18052967
- Song YJ et al. (2006) IL-1 receptor-associated kinase 1 is critical for latent membrane protein 1-induced p65/RelA serine 536 phosphorylation and NF-kappaB activation. Proc Natl Acad Sci U S A. PMID 16477006
- Battaglia F et al. (2008) Hypoxia transcriptionally induces macrophage-inflammatory protein-3alpha/CCL-20 in primary human mononuclear phagocytes through nuclear factor (NF)-kappaB. J Leukoc Biol. PMID 18089854